Organism: Campylobacter jejuni subsp. jejuni serotype O:2 (strain ATCC 700819 / NCTC 11168)

Sub-pathway: L-valine from pyruvate
Step 2 of 4: Ketol-acid reductoisomerase (NADP(+)), gene ilvC (Cj0632), UniProt Q9PHN5, EC 1.1.1.86
  (2R)-2,3-dihydroxy-3-methylbutanoate + NADP(+) = (2S)-2-acetolactate + NADPH + H(+) [RHEA:22068]
  (2R,3R)-2,3-dihydroxy-3-methylpentanoate + NADP(+) = (S)-2-ethyl-2-hydroxy-3-oxobutanoate + NADPH + H(+) [RHEA:13493]
  Cofactors: Mg(2+)
  Function: Involved in the biosynthesis of branched-chain amino acids (BCAA). Catalyzes an alkyl-migration followed by a ketol-acid reduction of (S)-2-acetolactate (S2AL) to yield (R)-2,3-dihydroxy-isovalerate. In the isomerase reaction, S2AL is rearranged via a Mg-dependent methyl migration to produce 3-hydroxy-3-methyl-2-ketobutyrate (HMKB). In the reductase reaction, this 2-ketoacid undergoes a metal-dependent reduction by NADPH to yield (R)-2,3-dihydroxy-isovalerate.
  Evidence for the pathway: by sequence model
Step 3 of 4: Dihydroxy-acid dehydratase, gene ilvD (Cj0013), UniProt Q9PJ98, EC 4.2.1.9
  (2R)-2,3-dihydroxy-3-methylbutanoate => 3-methyl-2-oxobutanoate + H2O [RHEA:24809]
  (2R,3R)-2,3-dihydroxy-3-methylpentanoate => (S)-3-methyl-2-oxopentanoate + H2O [RHEA:27694]
  Cofactors: [2Fe-2S] cluster, Mg(2+)
  Evidence for the pathway: by sequence model

Pathway: L-valine biosynthesis (amino-acid biosynthesis) in Campylobacter jejuni subsp. jejuni serotype O:2 (strain ATCC 700819 / NCTC 11168).
